Reaction: NADH + 3-oxo-(13Z)-docosenoyl-CoA + H(+) = 3(S)-hydroxy-13cis-docosenoyl-CoA + NAD(+)
Mass and charge balanced.

The same reaction in each source database:
- BiGG: H+ + Nicotinamide adenine dinucleotide - reduced + 3-oxo-13cis-docosenoyl-CoA = Nicotinamide adenine dinucleotide + 3(S)-hydroxy-13cis-docosenoyl-CoA
- VMH: Nicotinamide adenine dinucleotide + 3(S)-hydroxy-13cis-docosenoyl-CoA => h + Nicotinamide adenine dinucleotide - reduced + 3-oxo-13cis-docosenoyl-CoA

Names: 3-Hydroxyacyl Coenzyme A Dehydrogenase

Source identifiers: BiGG HMR_3220, BiGG HMR_3336, VMH HMR_3220, VMH HMR_3336
MetaNetX MNXR158653
